Hypothetical scheme of production and effects of oxidized fatty acids
Role of oxidized lipids in pulmonary arterial hypertension. Salil Sharma, et al. Pulm Circ. 2016 Sep;6(3):261-273. PMC5019079, F3

Hypothetical scheme of production and effects of oxidized fatty acids. In the oxidized fatty acid pathway (purple arrows) linoleic acid (LA) and arachidonic acid (AA) in the cytoplasm (shown with an asterisk to indicate the starting point) are enzymatically cleaved through lipoxygenases (LOXs) into hydroperoxyeicosatetraenoid acids (HPETEs) and hydroperoxyoctadecadienoic acids (HPODEs) that are further oxidized into hydroxyeicosatetraenoic acids (HETEs) and hydroxyoctadecadienoic acids (HODEs). The apolipoprotein A-I mimetic peptide 4F inhibits production of HETEs and HODEs. HETEs and HODEs in the blood bind to G protein–coupled receptors (GPCRs) and induce intracellular pathways, leading to the activation of transcription repressor retinoid X receptor alpha (RXR-α), which inhibits microRNA-193 (miR193) expression. Inhibition of miR193 increases HETE and HODE production by targeting the LOX pathway; miR193 is also secreted in the blood. In the inflammation pathway (red arrows), HPETEs and HPODEs, the reactive intermediates of HETEs and HODEs, oxidize LDL, which initiates the inflammatory response, including initiating the transcription of monocyte chemoattractant protein 1 (MCP-1), monocyte migration, and aggravation of pulmonary arterial hypertension (PAH) symptoms. EC: endothelial cells; PASMC: pulmonary artery smooth muscle cells.

Possible Homo sapiens genes, matched automatically to the figure's text: PAH, TES, LOX, RXRA
